MNXR179595: RXN66-303

Reaction: NADP(+) + 32-hydroxylanosterol = O2 + lanosterol + NADPH
Not balanced or not checked.

The same reaction in each source database:
- ModelSEED rxn31031 (RXN66-303; reac_1232): NADPH + O2 + Lanosterol = NADP + 4,4-dimethyl-14alpha-hydroxymethyl-5alpha-cholesta-8,24-dien-3beta-ol
